# Dimethoxanate
KEGG drug group DG01093

[Members]
* D07397  Dimethoxanate (INN)
* D07850  Dimethoxanate hydrochloride

[Comment]
* ATC code: R05DB28
